# LRP1
Organism: Homo sapiens

Complexes listed under this subunit:
LRPAP1, LRP1 [PDB; PDB:2fyl]
CD44-LRP1 complex: CD44, LRP1 [CORUM; PMID 22711991]
MMP-9-TIMP-1-LRP complex: TIMP1, MMP9, LRP1 [CORUM, Compleat; PMID 11279011]
HT_DM_Cluster344: A2ML1, A2M, LRP2, LRP1, CPAMD8, LRP1B [Compleat; PMID 22036573]
LRP-1-Alpha-2-M-annexin VI complex: A2M, ANXA6, LRP1 [CORUM, Compleat; PMID 15226301]
Prolow-density lipoprotein receptor-related protein 1 complex: LRP1 x2 [ComplexPortal; PMID 12888553, 18566402, 25514242, 23936774, 12598530, 19718435, 14645246, 14755292, 11854021, 26005850]